RHEA:29099: a menaquinone + NADH + 5 H(+)(in) = a menaquinol + NAD(+) + 4 H(+)(out)

Left side:
- a menaquinone: POLYMER:9537; formula C11H8O2(C5H8)n, charge (0)(0)n; polymer of CHEBI:16374
- NADH [NADH(2−)]: CHEBI:57945; formula C21H27N7O14P2, charge -2; SMILES NC(=O)C1=CN([C@@H]2O[C@H](COP(=O)([O-])OP(=O)([O-])OC[C@H]3O[C@@H](n4cnc5c(N)ncnc54)[C@H](O)[C@@H]3O)[C@@H](O)[C@H]2O)C=CC1
- 5 x H(+) [hydron] (inside): CHEBI:15378; formula H, charge 1; SMILES [H+]
Right side:
- a menaquinol: POLYMER:9539; formula C11H10O2(C5H8)n, charge (0)(0)n; polymer of CHEBI:18151
- NAD(+) [NAD(1−)]: CHEBI:57540; formula C21H26N7O14P2, charge -1; SMILES NC(=O)c1ccc[n+]([C@@H]2O[C@H](COP(=O)([O-])OP(=O)([O-])OC[C@H]3O[C@@H](n4cnc5c(N)ncnc54)[C@H](O)[C@@H]3O)[C@@H](O)[C@H]2O)c1
- 4 x H(+) [hydron] (outside): CHEBI:15378; formula H, charge 1; SMILES [H+]
Status: approved, transport across a membrane, chemically balanced.
Cross-references: MetaCyc RXN0-5388
General form of 1 reaction(s):
- menaquinone-8 + NADH + 5 H(+)(in) = menaquinol-8 + NAD(+) + 4 H(+)(out) (RHEA:29103)

Literature: PMID:9063459
